iSSON_1240: Glycerophospholipid Metabolism (part 2 of 2)
Organism: Shigella sonnei Ss046
246 reactions and 24 genes.

125. 2-acyl-glycerophospho-glycerol acyltransferase (n-C18:1) (2AGPGAT181)
   2-Acyl-sn-glycero-3-phosphoglycerol (n-C18:1) + ATP + Octadecenoate (n-C18:1) -> AMP + Phosphatidylglycerol (dioctadec-11-enoyl, n-C18:1) + Diphosphate  (cytosol)
   Genes: aas [SSON_2996]

126. Aldose reductase (acetol) (ALR4x)
   Acetol cytosol + H+ + NADH -> (R)-Propane-1,2-diol + NAD+  (cytosol)
   Genes: gldA [SSON_4119]

127. Glycerophosphodiester phosphodiesterase (Glycerophosphocholine) (GPDDA1), EC 3.1.4.46, 3.1.4.2
   Sn-Glycero-3-phosphocholine + H2O -> Choline + Glycerol 3-phosphate + H+  (cytosol)
   Genes: ugpQ [SSON_3687]

128. Glycerophosphodiester phosphodiesterase (Glycerophosphocholine) (GPDDA1pp), EC 3.1.4.46, 3.1.4.2
   Sn-Glycero-3-phosphocholine + H2O -> Choline + Glycerol 3-phosphate + H+  (periplasm)
   Genes: glpQ [SSON_2300]

129. Glycerophosphodiester phosphodiesterase (Glycerophosphoserine) (GPDDA3), EC 3.1.4.46
   Glycerophosphoserine + H2O -> Glycerol 3-phosphate + H+ + L-Serine  (cytosol)
   Genes: ugpQ [SSON_3687]

130. Glycerophosphodiester phosphodiesterase (Glycerophosphoserine) (GPDDA3pp), EC 3.1.4.46
   Glycerophosphoserine + H2O -> Glycerol 3-phosphate + H+ + L-Serine  (periplasm)
   Genes: glpQ [SSON_2300]

131. Glycerophosphodiester phosphodiesterase (Glycerophosphoinositol) (GPDDA5), EC 3.1.4.44
   Sn-Glycero-3-phospho-1-inositol + H2O -> Glycerol 3-phosphate + H+ + Myo-Inositol  (cytosol)
   Genes: ugpQ [SSON_3687]

132. Glycerophosphodiester phosphodiesterase (Glycerophosphoinositol) (GPDDA5pp), EC 3.1.4.44
   Sn-Glycero-3-phospho-1-inositol + H2O -> Glycerol 3-phosphate + H+ + Myo-Inositol  (periplasm)
   Genes: glpQ [SSON_2300]

133. Lysophospholipase L2 (2-acylglycerophosphotidate, n-C12:0) (LPLIPAL2A120), EC 3.1.1.5
   2-dodecanoyl-sn-glycerol 3-phosphate + H2O -> Dodecanoate (n-C12:0) + Glycerol 3-phosphate + 2 H+  (cytosol)
   Genes: pldB [SSON_3999]

134. Lysophospholipase L2 (2-acylglycerophosphotidate, n-C14:0) (LPLIPAL2A140), EC 3.1.1.5
   2-tetradecanoyl-sn-glycerol 3-phosphate + H2O -> Glycerol 3-phosphate + 2 H+ + Tetradecanoate (n-C14:0)  (cytosol)
   Genes: pldB [SSON_3999]

135. Lysophospholipase L2 (2-acylglycerophosphotidate, n-C14:1) (LPLIPAL2A141), EC 3.1.1.5
   2-tetradec-7-enoyl-sn-glycerol 3-phosphate + H2O -> Glycerol 3-phosphate + 2 H+ + Tetradecenoate (n-C14:1)  (cytosol)
   Genes: pldB [SSON_3999]

136. Lysophospholipase L2 (2-acylglycerophosphotidate, n-C16:0) (LPLIPAL2A160), EC 3.1.1.5
   2-hexadecanoyl-sn-glycerol 3-phosphate + H2O -> Glycerol 3-phosphate + 2 H+ + Hexadecanoate (n-C16:0)  (cytosol)
   Genes: pldB [SSON_3999]

137. Lysophospholipase L2 (2-acylglycerophosphotidate, n-C16:1) (LPLIPAL2A161)
   2-hexadec-9-enoyl-sn-glycerol 3-phosphate + H2O -> Glycerol 3-phosphate + 2 H+ + Hexadecenoate (n-C16:1)  (cytosol)
   Genes: pldB [SSON_3999]

138. Lysophospholipase L2 (2-acylglycerophosphotidate, n-C18:0) (LPLIPAL2A180), EC 3.1.1.5
   2-octadecanoyl-sn-glycerol 3-phosphate + H2O -> Glycerol 3-phosphate + 2 H+ + Octadecanoate (n-C18:0)  (cytosol)
   Genes: pldB [SSON_3999]

139. Lysophospholipase L2 (2-acylglycerophosphotidate, n-C18:1) (LPLIPAL2A181)
   2-octadec-11-enoyl-sn-glycerol 3-phosphate + H2O -> Glycerol 3-phosphate + 2 H+ + Octadecenoate (n-C18:1)  (cytosol)
   Genes: pldB [SSON_3999]

140. Lysophospholipase L2 (2-acylglycerophosphoethanolamine, n-C12:0) (LPLIPAL2E120)
   2-Acyl-sn-glycero-3-phosphoethanolamine (n-C12:0) + H2O -> Dodecanoate (n-C12:0) + Sn-Glycero-3-phosphoethanolamine + H+  (cytosol)
   Genes: pldB [SSON_3999]

141. Lysophospholipase L2 (2-acylglycerophosphoethanolamine, n-C14:0) (LPLIPAL2E140)
   2-Acyl-sn-glycero-3-phosphoethanolamine (n-C14:0) + H2O -> Sn-Glycero-3-phosphoethanolamine + H+ + Tetradecanoate (n-C14:0)  (cytosol)
   Genes: pldB [SSON_3999]

142. Lysophospholipase L2 (2-acylglycerophosphoethanolamine, n-C14:1) (LPLIPAL2E141)
   2-Acyl-sn-glycero-3-phosphoethanolamine (n-C14:1) + H2O -> Sn-Glycero-3-phosphoethanolamine + H+ + Tetradecenoate (n-C14:1)  (cytosol)
   Genes: pldB [SSON_3999]

143. Lysophospholipase L2 (2-acylglycerophosphoethanolamine, n-C16:0) (LPLIPAL2E160), EC 3.1.1.5
   2-Acyl-sn-glycero-3-phosphoethanolamine (n-C16:0) + H2O -> Sn-Glycero-3-phosphoethanolamine + H+ + Hexadecanoate (n-C16:0)  (cytosol)
   Genes: pldB [SSON_3999]

144. Lysophospholipase L2 (2-acylglycerophosphoethanolamine, n-C16:1) (LPLIPAL2E161)
   2-Acyl-sn-glycero-3-phosphoethanolamine (n-C16:1) + H2O -> Sn-Glycero-3-phosphoethanolamine + H+ + Hexadecenoate (n-C16:1)  (cytosol)
   Genes: pldB [SSON_3999]

145. Lysophospholipase L2 (2-acylglycerophosphoethanolamine, n-C18:0) (LPLIPAL2E180), EC 3.1.1.5
   2-Acyl-sn-glycero-3-phosphoethanolamine (n-C18:0) + H2O -> Sn-Glycero-3-phosphoethanolamine + H+ + Octadecanoate (n-C18:0)  (cytosol)
   Genes: pldB [SSON_3999]

146. Lysophospholipase L2 (2-acylglycerophosphoethanolamine, n-C18:1) (LPLIPAL2E181)
   2-Acyl-sn-glycero-3-phosphoethanolamine (n-C18:1) + H2O -> Sn-Glycero-3-phosphoethanolamine + H+ + Octadecenoate (n-C18:1)  (cytosol)
   Genes: pldB [SSON_3999]

147. Lysophospholipase L2 (2-acylglycerophosphoglycerol, n-C12:0) (LPLIPAL2G120)
   2-Acyl-sn-glycero-3-phosphoglycerol (n-C12:0) + H2O -> Dodecanoate (n-C12:0) + Glycerophosphoglycerol + H+  (cytosol)
   Genes: pldB [SSON_3999]

148. Lysophospholipase L2 (2-acylglycerophosphoglycerol, n-C14:0) (LPLIPAL2G140)
   2-Acyl-sn-glycero-3-phosphoglycerol (n-C14:0) + H2O -> Glycerophosphoglycerol + H+ + Tetradecanoate (n-C14:0)  (cytosol)
   Genes: pldB [SSON_3999]

149. Lysophospholipase L2 (2-acylglycerophosphoglycerol, n-C14:1) (LPLIPAL2G141)
   2-Acyl-sn-glycero-3-phosphoglycerol (n-C14:1) + H2O -> Glycerophosphoglycerol + H+ + Tetradecenoate (n-C14:1)  (cytosol)
   Genes: pldB [SSON_3999]

150. Lysophospholipase L2 (2-acylglycerophosphoglycerol, n-C16:0) (LPLIPAL2G160)
   2-Acyl-sn-glycero-3-phosphoglycerol (n-C16:0) + H2O -> Glycerophosphoglycerol + H+ + Hexadecanoate (n-C16:0)  (cytosol)
   Genes: pldB [SSON_3999]

151. Lysophospholipase L2 (2-acylglycerophosphoglycerol, n-C16:1) (LPLIPAL2G161)
   2-Acyl-sn-glycero-3-phosphoglycerol (n-C16:1) + H2O -> Glycerophosphoglycerol + H+ + Hexadecenoate (n-C16:1)  (cytosol)
   Genes: pldB [SSON_3999]

152. Lysophospholipase L2 (2-acylglycerophosphoglycerol, n-C18:0) (LPLIPAL2G180)
   2-Acyl-sn-glycero-3-phosphoglycerol (n-C18:0) + H2O -> Glycerophosphoglycerol + H+ + Octadecanoate (n-C18:0)  (cytosol)
   Genes: pldB [SSON_3999]

153. Lysophospholipase L2 (2-acylglycerophosphoglycerol, n-C18:1) (LPLIPAL2G181)
   2-Acyl-sn-glycero-3-phosphoglycerol (n-C18:1) + H2O -> Glycerophosphoglycerol + H+ + Octadecenoate (n-C18:1)  (cytosol)
   Genes: pldB [SSON_3999]

154. Phosphatidylglycerol phosphate phosphatase (periplasm, n-C14:0) (PGPP120pp), EC 3.1.3.27
   H2O + Phosphatidylglycerophosphate (didodecanoyl, n-C12:0) -> Phosphatidylglycerol (didodecanoyl, n-C12:0) + Phosphate  (periplasm)
   Genes: pgpA [SSON_0395] or pgpB [SSON_1862]

155. Cardiolipin synthase (periplasmic, n-C12:0) (CLPNS120pp)
   2 Phosphatidylglycerol (didodecanoyl, n-C12:0) <-> Cardiolipin (tetradodecanoyl, n-C12:0) + Glycerol  (periplasm)
   Genes: ybhO [SSON_0768] or cls [SSON_1931]

156. Cardiolipin hydrolase (periplasm, n-C12:0) (CLPNH120pp)
   Cardiolipin (tetradodecanoyl, n-C12:0) + H2O -> H+ + 1,2-didodecanoyl-sn-glycerol 3-phosphate + Phosphatidylglycerol (didodecanoyl, n-C12:0)  (periplasm)

157. Phosphatidate phosphatase (periplasmic, n-C12:0) (PAPA120pp)
   H2O + 1,2-didodecanoyl-sn-glycerol 3-phosphate -> 1,2-Diacyl-sn-glycerol (didodecanoyl, n-C12:0) + Phosphate  (periplasm)
   Genes: pgpB [SSON_1862]

158. Phospholipase A1 (phosphatidate, n-C12:0) (periplasm) (PLIPA1A120pp), EC 3.1.1.32
   H2O + 1,2-didodecanoyl-sn-glycerol 3-phosphate -> 2-dodecanoyl-sn-glycerol 3-phosphate + Dodecanoate (n-C12:0)  (periplasm)
   Genes: pldA [SSON_3995]

159. Phospholipase A2 (phosphatidate, n-C12:0) (periplasm) (PLIPA2A120pp), EC 3.1.1.4
   H2O + 1,2-didodecanoyl-sn-glycerol 3-phosphate -> 1-dodecanoyl-sn-glycerol 3-phosphate + Dodecanoate (n-C12:0) + H+  (periplasm)
   Genes: pldA [SSON_3995]

160. Lysophospholipase L1 (2-acylglycerophosphotidate, n-C12:0) (periplasm) (LPLIPAL1A120pp), EC 3.1.1.5
   1-dodecanoyl-sn-glycerol 3-phosphate + H2O -> Dodecanoate (n-C12:0) + Glycerol 3-phosphate + H+  (periplasm)
   Genes: tesA [SSON_0484]

161. Phospholipase A1 (phosphatidylglycerol, n-C12:0) (periplasm) (PLIPA1G120pp)
   H2O + Phosphatidylglycerol (didodecanoyl, n-C12:0) -> 2-Acyl-sn-glycero-3-phosphoglycerol (n-C12:0) + Dodecanoate (n-C12:0) + H+  (periplasm)
   Genes: pldA [SSON_3995]

162. Phospholipase A2 (phosphatidylglycerol, n-C12:0) (periplasm) (PLIPA2G120pp)
   H2O + Phosphatidylglycerol (didodecanoyl, n-C12:0) -> 1-Acyl-sn-glycero-3-phosphoglycerol (n-C12:0) + Dodecanoate (n-C12:0) + H+  (periplasm)
   Genes: pldA [SSON_3995]

163. Lysophospholipase L1 (2-acylglycerophosphoglycerol, n-C12:0) (periplasm) (LPLIPAL1G120pp)
   1-Acyl-sn-glycero-3-phosphoglycerol (n-C12:0) + H2O -> Dodecanoate (n-C12:0) + Glycerophosphoglycerol + H+  (periplasm)
   Genes: tesA [SSON_0484]

164. Glycerophosphodiester phosphodiesterase (Glycerophosphoglycerol) (GPDDA4pp), EC 3.1.4.46
   Glycerophosphoglycerol + H2O -> Glycerol 3-phosphate + Glycerol + H+  (periplasm)
   Genes: glpQ [SSON_2300]

165. Cardiolipin synthase (periplasmic, n-C14:0) (CLPNS140pp)
   2 Phosphatidylglycerol (ditetradecanoyl, n-C14:0) <-> Cardiolipin (tetratetradecanoyl, n-C14:0) + Glycerol  (periplasm)
   Genes: cls [SSON_1931] or ybhO [SSON_0768]

166. Cardiolipin hydrolase (periplasm, n-C14:0) (CLPNH140pp)
   Cardiolipin (tetratetradecanoyl, n-C14:0) + H2O -> H+ + 1,2-ditetradecanoyl-sn-glycerol 3-phosphate + Phosphatidylglycerol (ditetradecanoyl, n-C14:0)  (periplasm)

167. Phosphatidate phosphatase (periplasmic, n-C14:0) (PAPA140pp)
   H2O + 1,2-ditetradecanoyl-sn-glycerol 3-phosphate -> 1,2-Diacyl-sn-glycerol (ditetradecanoyl, n-C14:0) + Phosphate  (periplasm)
   Genes: pgpB [SSON_1862]

168. Phospholipase A1 (phosphatidate, n-C14:0) (periplasm) (PLIPA1A140pp), EC 3.1.1.32
   H2O + 1,2-ditetradecanoyl-sn-glycerol 3-phosphate -> 2-tetradecanoyl-sn-glycerol 3-phosphate + Tetradecanoate (n-C14:0)  (periplasm)
   Genes: pldA [SSON_3995]

169. Phospholipase A2 (phosphatidate, n-C14:0) (periplasm) (PLIPA2A140pp), EC 3.1.1.4
   H2O + 1,2-ditetradecanoyl-sn-glycerol 3-phosphate -> 1-tetradecanoyl-sn-glycerol 3-phosphate + H+ + Tetradecanoate (n-C14:0)  (periplasm)
   Genes: pldA [SSON_3995]

170. Lysophospholipase L1 (2-acylglycerophosphotidate, n-C14:0) (periplasm) (LPLIPAL1A140pp), EC 3.1.1.5
   1-tetradecanoyl-sn-glycerol 3-phosphate + H2O -> Glycerol 3-phosphate + H+ + Tetradecanoate (n-C14:0)  (periplasm)
   Genes: tesA [SSON_0484]

171. Phospholipase A1 (phosphatidylglycerol, n-C14:0) (periplasm) (PLIPA1G140pp)
   H2O + Phosphatidylglycerol (ditetradecanoyl, n-C14:0) -> 2-Acyl-sn-glycero-3-phosphoglycerol (n-C14:0) + H+ + Tetradecanoate (n-C14:0)  (periplasm)
   Genes: pldA [SSON_3995]

172. Phospholipase A2 (phosphatidylglycerol, n-C14:0) (periplasm) (PLIPA2G140pp)
   H2O + Phosphatidylglycerol (ditetradecanoyl, n-C14:0) -> 1-Acyl-sn-glycero-3-phosphoglycerol (n-C14:0) + H+ + Tetradecanoate (n-C14:0)  (periplasm)
   Genes: pldA [SSON_3995]

173. Lysophospholipase L1 (2-acylglycerophosphoglycerol, n-C14:0) (periplasm) (LPLIPAL1G140pp)
   1-Acyl-sn-glycero-3-phosphoglycerol (n-C14:0) + H2O -> Glycerophosphoglycerol + H+ + Tetradecanoate (n-C14:0)  (periplasm)
   Genes: tesA [SSON_0484]

174. Cardiolipin synthase (periplasmic, n-C14:1) (CLPNS141pp)
   2 Phosphatidylglycerol (ditetradec-7-enoyl, n-C14:1) <-> Cardiolipin (tetratetradec-7-enoyl, n-C14:1) + Glycerol  (periplasm)
   Genes: ybhO [SSON_0768] or cls [SSON_1931]

175. Cardiolipin hydrolase (periplasm, n-C14:1) (CLPNH141pp)
   Cardiolipin (tetratetradec-7-enoyl, n-C14:1) + H2O -> H+ + 1,2-ditetradec-7-enoyl-sn-glycerol 3-phosphate + Phosphatidylglycerol (ditetradec-7-enoyl, n-C14:1)  (periplasm)

176. Phosphatidate phosphatase (periplasmic, n-C14:1) (PAPA141pp)
   H2O + 1,2-ditetradec-7-enoyl-sn-glycerol 3-phosphate -> 1,2-Diacyl-sn-glycerol (ditetradec-7-enoyl, n-C14:1) + Phosphate  (periplasm)
   Genes: pgpB [SSON_1862]

177. Phospholipase A1 (phosphatidate, n-C14:1) (periplasm) (PLIPA1A141pp), EC 3.1.1.32
   H2O + 1,2-ditetradec-7-enoyl-sn-glycerol 3-phosphate -> 2-tetradec-7-enoyl-sn-glycerol 3-phosphate + Tetradecenoate (n-C14:1)  (periplasm)
   Genes: pldA [SSON_3995]

178. Phospholipase A2 (phosphatidate, n-C14:1) (periplasm) (PLIPA2A141pp), EC 3.1.1.4
   H2O + 1,2-ditetradec-7-enoyl-sn-glycerol 3-phosphate -> 1-tetradec-7-enoyl-sn-glycerol 3-phosphate + H+ + Tetradecenoate (n-C14:1)  (periplasm)
   Genes: pldA [SSON_3995]

179. Lysophospholipase L1 (2-acylglycerophosphotidate, n-C14:1) (periplasm) (LPLIPAL1A141pp), EC 3.1.1.5
   1-tetradec-7-enoyl-sn-glycerol 3-phosphate + H2O -> Glycerol 3-phosphate + H+ + Tetradecenoate (n-C14:1)  (periplasm)
   Genes: tesA [SSON_0484]

180. Phospholipase A1 (phosphatidylglycerol, n-C14:1) (periplasm) (PLIPA1G141pp)
   H2O + Phosphatidylglycerol (ditetradec-7-enoyl, n-C14:1) -> 2-Acyl-sn-glycero-3-phosphoglycerol (n-C14:1) + H+ + Tetradecenoate (n-C14:1)  (periplasm)
   Genes: pldA [SSON_3995]

181. Phospholipase A2 (phosphatidylglycerol, n-C14:1) (periplasm) (PLIPA2G141pp)
   H2O + Phosphatidylglycerol (ditetradec-7-enoyl, n-C14:1) -> 1-Acyl-sn-glycero-3-phosphoglycerol (n-C14:1) + H+ + Tetradecenoate (n-C14:1)  (periplasm)
   Genes: pldA [SSON_3995]

182. Lysophospholipase L1 (2-acylglycerophosphoglycerol, n-C14:1) (periplasm) (LPLIPAL1G141pp)
   1-Acyl-sn-glycero-3-phosphoglycerol (n-C14:1) + H2O -> Glycerophosphoglycerol + H+ + Tetradecenoate (n-C14:1)  (periplasm)
   Genes: tesA [SSON_0484]

183. Cardiolipin synthase (periplasmic, n-C16:0) (CLPNS160pp)
   2 Phosphatidylglycerol (dihexadecanoyl, n-C16:0) <-> Cardiolipin (tetrahexadecanoyl, n-C16:0) + Glycerol  (periplasm)
   Genes: ybhO [SSON_0768] or cls [SSON_1931]

184. Cardiolipin hydrolase (periplasm, n-C16:0) (CLPNH160pp)
   Cardiolipin (tetrahexadecanoyl, n-C16:0) + H2O -> H+ + 1,2-dihexadecanoyl-sn-glycerol 3-phosphate + Phosphatidylglycerol (dihexadecanoyl, n-C16:0)  (periplasm)

185. Phosphatidate phosphatase (periplasmic, n-C16:0) (PAPA160pp), EC 3.1.3.4
   H2O + 1,2-dihexadecanoyl-sn-glycerol 3-phosphate -> 1,2-Diacyl-sn-glycerol (dihexadecanoyl, n-C16:0) + Phosphate  (periplasm)
   Genes: pgpB [SSON_1862]

186. Phospholipase A1 (phosphatidate, n-C16:0) (periplasm) (PLIPA1A160pp), EC 3.1.1.32
   H2O + 1,2-dihexadecanoyl-sn-glycerol 3-phosphate -> 2-hexadecanoyl-sn-glycerol 3-phosphate + Hexadecanoate (n-C16:0)  (periplasm)
   Genes: pldA [SSON_3995]

187. Phospholipase A2 (phosphatidate, n-C16:0) (periplasm) (PLIPA2A160pp), EC 3.1.1.4
   H2O + 1,2-dihexadecanoyl-sn-glycerol 3-phosphate -> 1-hexadecanoyl-sn-glycerol 3-phosphate + H+ + Hexadecanoate (n-C16:0)  (periplasm)
   Genes: pldA [SSON_3995]

188. Lysophospholipase L1 (2-acylglycerophosphotidate, n-C16:0) (periplasm) (LPLIPAL1A160pp), EC 3.1.1.5
   1-hexadecanoyl-sn-glycerol 3-phosphate + H2O -> Glycerol 3-phosphate + H+ + Hexadecanoate (n-C16:0)  (periplasm)
   Genes: tesA [SSON_0484]

189. Phospholipase A1 (phosphatidylglycerol, n-C16:0) (periplasm) (PLIPA1G160pp)
   H2O + Phosphatidylglycerol (dihexadecanoyl, n-C16:0) -> 2-Acyl-sn-glycero-3-phosphoglycerol (n-C16:0) + H+ + Hexadecanoate (n-C16:0)  (periplasm)
   Genes: pldA [SSON_3995]

190. Phospholipase A2 (phosphatidylglycerol, n-C16:0) (periplasm) (PLIPA2G160pp)
   H2O + Phosphatidylglycerol (dihexadecanoyl, n-C16:0) -> 1-Acyl-sn-glycero-3-phosphoglycerol (n-C16:0) + H+ + Hexadecanoate (n-C16:0)  (periplasm)
   Genes: pldA [SSON_3995]

191. Lysophospholipase L1 (2-acylglycerophosphoglycerol, n-C16:0) (periplasm) (LPLIPAL1G160pp)
   1-Acyl-sn-glycero-3-phosphoglycerol (n-C16:0) + H2O -> Glycerophosphoglycerol + H+ + Hexadecanoate (n-C16:0)  (periplasm)
   Genes: tesA [SSON_0484]

192. Cardiolipin synthase (periplasmic, n-C16:1) (CLPNS161pp)
   2 Phosphatidylglycerol (dihexadec-9-enoyl, n-C16:1) <-> Cardiolipin (tetrahexadec-9-enoyl, n-C16:1) + Glycerol  (periplasm)
   Genes: cls [SSON_1931] or ybhO [SSON_0768]

193. Cardiolipin hydrolase (periplasm, n-C16:1) (CLPNH161pp)
   Cardiolipin (tetrahexadec-9-enoyl, n-C16:1) + H2O -> H+ + 1,2-dihexadec-9-enoyl-sn-glycerol 3-phosphate + Phosphatidylglycerol (dihexadec-9-enoyl, n-C16:1)  (periplasm)

194. Phosphatidate phosphatase (periplasmic, n-C16:1) (PAPA161pp)
   H2O + 1,2-dihexadec-9-enoyl-sn-glycerol 3-phosphate -> 1,2-Diacyl-sn-glycerol (dihexadec-9-enoyl, n-C16:1) + Phosphate  (periplasm)
   Genes: pgpB [SSON_1862]

195. Phospholipase A1 (phosphatidate, n-C16:1) (periplasm) (PLIPA1A161pp)
   H2O + 1,2-dihexadec-9-enoyl-sn-glycerol 3-phosphate -> 2-hexadec-9-enoyl-sn-glycerol 3-phosphate + Hexadecenoate (n-C16:1)  (periplasm)
   Genes: pldA [SSON_3995]

196. Phospholipase A2 (phosphatidate, n-C16:1) (periplasm) (PLIPA2A161pp)
   H2O + 1,2-dihexadec-9-enoyl-sn-glycerol 3-phosphate -> 1-hexadec-9-enoyl-sn-glycerol 3-phosphate + H+ + Hexadecenoate (n-C16:1)  (periplasm)
   Genes: pldA [SSON_3995]

197. Lysophospholipase L1 (2-acylglycerophosphotidate, n-C16:1) (periplasm) (LPLIPAL1A161pp)
   1-hexadec-9-enoyl-sn-glycerol 3-phosphate + H2O -> Glycerol 3-phosphate + H+ + Hexadecenoate (n-C16:1)  (periplasm)
   Genes: tesA [SSON_0484]

198. Phospholipase A1 (phosphatidylglycerol, n-C16:1) (periplasm) (PLIPA1G161pp)
   H2O + Phosphatidylglycerol (dihexadec-9-enoyl, n-C16:1) -> 2-Acyl-sn-glycero-3-phosphoglycerol (n-C16:1) + H+ + Hexadecenoate (n-C16:1)  (periplasm)
   Genes: pldA [SSON_3995]

199. Phospholipase A2 (phosphatidylglycerol, n-C16:1) (periplasm) (PLIPA2G161pp)
   H2O + Phosphatidylglycerol (dihexadec-9-enoyl, n-C16:1) -> 1-Acyl-sn-glycero-3-phosphoglycerol (n-C16:1) + H+ + Hexadecenoate (n-C16:1)  (periplasm)
   Genes: pldA [SSON_3995]

200. Lysophospholipase L1 (2-acylglycerophosphoglycerol, n-C16:1) (periplasm) (LPLIPAL1G161pp)
   1-Acyl-sn-glycero-3-phosphoglycerol (n-C16:1) + H2O -> Glycerophosphoglycerol + H+ + Hexadecenoate (n-C16:1)  (periplasm)
   Genes: tesA [SSON_0484]

201. Cardiolipin synthase (periplasmic, n-C18:0) (CLPNS180pp)
   2 Phosphatidylglycerol (dioctadecanoyl, n-C18:0) <-> Cardiolipin (tetraoctadecanoyl, n-C18:0) + Glycerol  (periplasm)
   Genes: ybhO [SSON_0768] or cls [SSON_1931]

202. Cardiolipin hydrolase (periplasm, n-C18:0) (CLPNH180pp)
   Cardiolipin (tetraoctadecanoyl, n-C18:0) + H2O -> H+ + 1,2-dioctadecanoyl-sn-glycerol 3-phosphate + Phosphatidylglycerol (dioctadecanoyl, n-C18:0)  (periplasm)

203. Phosphatidate phosphatase (periplasmic, n-C18:0) (PAPA180pp)
   H2O + 1,2-dioctadecanoyl-sn-glycerol 3-phosphate -> 1,2-Diacyl-sn-glycerol (dioctadecanoyl, n-C18:0) + Phosphate  (periplasm)
   Genes: pgpB [SSON_1862]

204. Phospholipase A1 (phosphatidate, n-C18:0) (periplasm) (PLIPA1A180pp), EC 3.1.1.32
   H2O + 1,2-dioctadecanoyl-sn-glycerol 3-phosphate -> 2-octadecanoyl-sn-glycerol 3-phosphate + Octadecanoate (n-C18:0)  (periplasm)
   Genes: pldA [SSON_3995]

205. Phospholipase A2 (phosphatidate, n-C18:0) (periplasm) (PLIPA2A180pp), EC 3.1.1.4
   H2O + 1,2-dioctadecanoyl-sn-glycerol 3-phosphate -> 1-octadecanoyl-sn-glycerol 3-phosphate + H+ + Octadecanoate (n-C18:0)  (periplasm)
   Genes: pldA [SSON_3995]

206. Lysophospholipase L1 (2-acylglycerophosphotidate, n-C18:0) (periplasm) (LPLIPAL1A180pp), EC 3.1.1.5
   1-octadecanoyl-sn-glycerol 3-phosphate + H2O -> Glycerol 3-phosphate + H+ + Octadecanoate (n-C18:0)  (periplasm)
   Genes: tesA [SSON_0484]

207. Phospholipase A1 (phosphatidylglycerol, n-C18:0) (periplasm) (PLIPA1G180pp)
   H2O + Phosphatidylglycerol (dioctadecanoyl, n-C18:0) -> 2-Acyl-sn-glycero-3-phosphoglycerol (n-C18:0) + H+ + Octadecanoate (n-C18:0)  (periplasm)
   Genes: pldA [SSON_3995]

208. Phospholipase A2 (phosphatidylglycerol, n-C18:0) (periplasm) (PLIPA2G180pp)
   H2O + Phosphatidylglycerol (dioctadecanoyl, n-C18:0) -> 1-Acyl-sn-glycero-3-phosphoglycerol (n-C18:0) + H+ + Octadecanoate (n-C18:0)  (periplasm)
   Genes: pldA [SSON_3995]

209. Lysophospholipase L1 (2-acylglycerophosphoglycerol, n-C18:0) (periplasm) (LPLIPAL1G180pp)
   1-Acyl-sn-glycero-3-phosphoglycerol (n-C18:0) + H2O -> Glycerophosphoglycerol + H+ + Octadecanoate (n-C18:0)  (periplasm)
   Genes: tesA [SSON_0484]

210. Cardiolipin synthase (periplasmic, n-C18:1) (CLPNS181pp)
   2 Phosphatidylglycerol (dioctadec-11-enoyl, n-C18:1) <-> Cardiolipin (tetraoctadec-11-enoyl, n-C18:1) + Glycerol  (periplasm)
   Genes: ybhO [SSON_0768] or cls [SSON_1931]

211. Cardiolipin hydrolase (periplasm, n-C18:1) (CLPNH181pp)
   Cardiolipin (tetraoctadec-11-enoyl, n-C18:1) + H2O -> H+ + 1,2-dioctadec-11-enoyl-sn-glycerol 3-phosphate + Phosphatidylglycerol (dioctadec-11-enoyl, n-C18:1)  (periplasm)

212. Phosphatidate phosphatase (periplasmic, n-C18:1) (PAPA181pp)
   H2O + 1,2-dioctadec-11-enoyl-sn-glycerol 3-phosphate -> 1,2-Diacyl-sn-glycerol (dioctadec-11-enoyl, n-C18:1) + Phosphate  (periplasm)
   Genes: pgpB [SSON_1862]

213. Phospholipase A1 (phosphatidate, n-C18:1) (periplasm) (PLIPA1A181pp)
   H2O + 1,2-dioctadec-11-enoyl-sn-glycerol 3-phosphate -> 2-octadec-11-enoyl-sn-glycerol 3-phosphate + Octadecenoate (n-C18:1)  (periplasm)
   Genes: pldA [SSON_3995]

214. Phospholipase A2 (phosphatidate, n-C18:1) (periplasm) (PLIPA2A181pp)
   H2O + 1,2-dioctadec-11-enoyl-sn-glycerol 3-phosphate -> 1-octadec-11-enoyl-sn-glycerol 3-phosphate + H+ + Octadecenoate (n-C18:1)  (periplasm)
   Genes: pldA [SSON_3995]

215. Lysophospholipase L1 (2-acylglycerophosphotidate, n-C18:1) (periplasm) (LPLIPAL1A181pp)
   1-octadec-11-enoyl-sn-glycerol 3-phosphate + H2O -> Glycerol 3-phosphate + H+ + Octadecenoate (n-C18:1)  (periplasm)
   Genes: tesA [SSON_0484]

216. Phospholipase A1 (phosphatidylglycerol, n-C18:1) (periplasm) (PLIPA1G181pp)
   H2O + Phosphatidylglycerol (dioctadec-11-enoyl, n-C18:1) -> 2-Acyl-sn-glycero-3-phosphoglycerol (n-C18:1) + H+ + Octadecenoate (n-C18:1)  (periplasm)
   Genes: pldA [SSON_3995]

217. Phospholipase A2 (phosphatidylglycerol, n-C18:1) (periplasm) (PLIPA2G181pp)
   H2O + Phosphatidylglycerol (dioctadec-11-enoyl, n-C18:1) -> 1-Acyl-sn-glycero-3-phosphoglycerol (n-C18:1) + H+ + Octadecenoate (n-C18:1)  (periplasm)
   Genes: pldA [SSON_3995]

218. Lysophospholipase L1 (2-acylglycerophosphoglycerol, n-C18:1) (periplasm) (LPLIPAL1G181pp)
   1-Acyl-sn-glycero-3-phosphoglycerol (n-C18:1) + H2O -> Glycerophosphoglycerol + H+ + Octadecenoate (n-C18:1)  (periplasm)
   Genes: tesA [SSON_0484]

219. Phosphatidylglycerol phosphate phosphatase (periplasm, n-C14:0) (PGPP140pp)
   H2O + Phosphatidylglycerophosphate (ditetradecanoyl, n-C14:0) -> Phosphatidylglycerol (ditetradecanoyl, n-C14:0) + Phosphate  (periplasm)
   Genes: pgpA [SSON_0395] or pgpB [SSON_1862]

220. Phospholipase A1 (phosphatidylethanolamine, n-C12:0) (periplasm) (PLIPA1E120pp)
   H2O + Phosphatidylethanolamine (didodecanoyl, n-C12:0) -> 2-Acyl-sn-glycero-3-phosphoethanolamine (n-C12:0) + Dodecanoate (n-C12:0) + H+  (periplasm)
   Genes: pldA [SSON_3995]

221. Phosphatidylglycerol phosphate phosphatase (periplasm, n-C14:1) (PGPP141pp)
   H2O + Phosphatidylglycerophosphate (ditetradec-7-enoyl, n-C14:1) -> Phosphatidylglycerol (ditetradec-7-enoyl, n-C14:1) + Phosphate  (periplasm)
   Genes: pgpA [SSON_0395] or pgpB [SSON_1862]

222. Phospholipase A1 (phosphatidylethanolamine, n-C14:0) (periplasm) (PLIPA1E140pp)
   H2O + Phosphatidylethanolamine (ditetradecanoyl, n-C14:0) -> 2-Acyl-sn-glycero-3-phosphoethanolamine (n-C14:0) + H+ + Tetradecanoate (n-C14:0)  (periplasm)
   Genes: pldA [SSON_3995]

223. Phosphatidylglycerol phosphate phosphatase (periplasm, n-C16:0) (PGPP160pp), EC 3.1.3.27
   H2O + Phosphatidylglycerophosphate (dihexadecanoyl, n-C16:0) -> Phosphatidylglycerol (dihexadecanoyl, n-C16:0) + Phosphate  (periplasm)
   Genes: pgpA [SSON_0395] or pgpB [SSON_1862]

224. Phospholipase A1 (phosphatidylethanolamine, n-C14:1) (periplasm) (PLIPA1E141pp)
   H2O + Phosphatidylethanolamine (ditetradec-7-enoyl, n-C14:1) -> 2-Acyl-sn-glycero-3-phosphoethanolamine (n-C14:1) + H+ + Tetradecenoate (n-C14:1)  (periplasm)
   Genes: pldA [SSON_3995]

225. Phospholipase A1 (phosphatidylethanolamine, n-C16:0) (periplasm) (PLIPA1E160pp), EC 3.1.1.32
   H2O + Phosphatidylethanolamine (dihexadecanoyl, n-C16:0) -> 2-Acyl-sn-glycero-3-phosphoethanolamine (n-C16:0) + H+ + Hexadecanoate (n-C16:0)  (periplasm)
   Genes: pldA [SSON_3995]

226. Phospholipase A1 (phosphatidylethanolamine, n-C16:1) (periplasm) (PLIPA1E161pp)
   H2O + Phosphatidylethanolamine (dihexadec-9enoyl, n-C16:1) -> 2-Acyl-sn-glycero-3-phosphoethanolamine (n-C16:1) + H+ + Hexadecenoate (n-C16:1)  (periplasm)
   Genes: pldA [SSON_3995]

227. Phosphatidylglycerol phosphate phosphatase (periplasm, n-C16:1) (PGPP161pp), EC 3.1.3.27
   H2O + Phosphatidylglycerophosphate (dihexadec-9-enoyl, n-C16:1) -> Phosphatidylglycerol (dihexadec-9-enoyl, n-C16:1) + Phosphate  (periplasm)
   Genes: pgpA [SSON_0395] or pgpB [SSON_1862]

228. Phospholipase A1 (phosphatidylethanolamine, n-C18:0) (periplasm) (PLIPA1E180pp), EC 3.1.1.32
   H2O + Phosphatidylethanolamine (dioctadecanoyl, n-C18:0) -> 2-Acyl-sn-glycero-3-phosphoethanolamine (n-C18:0) + H+ + Octadecanoate (n-C18:0)  (periplasm)
   Genes: pldA [SSON_3995]

229. Phospholipase A1 (phosphatidylethanolamine, n-C18:1) (periplasm) (PLIPA1E181pp)
   H2O + Phosphatidylethanolamine (dioctadec-11-enoyl, n-C18:1) -> 2-Acyl-sn-glycero-3-phosphoethanolamine (n-C18:1) + H+ + Octadecenoate (n-C18:1)  (periplasm)
   Genes: pldA [SSON_3995]

230. Phosphatidylglycerol phosphate phosphatase (periplasm, n-C18:0) (PGPP180pp), EC 3.1.3.27
   H2O + Phosphatidylglycerophosphate (dioctadecanoyl, n-C18:0) -> Phosphatidylglycerol (dioctadecanoyl, n-C18:0) + Phosphate  (periplasm)
   Genes: pgpA [SSON_0395] or pgpB [SSON_1862]

231. Phosphatidylglycerol phosphate phosphatase (periplasm, n-C18:1) (PGPP181pp), EC 3.1.3.27
   H2O + Phosphatidylglycerophosphate (dioctadec-11-enoyl, n-C18:1) -> Phosphatidylglycerol (dioctadec-11-enoyl, n-C18:1) + Phosphate  (periplasm)
   Genes: pgpA [SSON_0395] or pgpB [SSON_1862]

232. Phospholipase A2 (phosphatidylethanolamine, n-C12:0) (periplasm) (PLIPA2E120pp)
   H2O + Phosphatidylethanolamine (didodecanoyl, n-C12:0) -> 1-Acyl-sn-glycero-3-phosphoethanolamine (n-C12:0) + Dodecanoate (n-C12:0) + H+  (periplasm)
   Genes: pldA [SSON_3995]

233. Lysophospholipase L1 (2-acylglycerophosphoethanolamine, n-C12:0) (periplasm) (LPLIPAL1E120pp)
   1-Acyl-sn-glycero-3-phosphoethanolamine (n-C12:0) + H2O -> Dodecanoate (n-C12:0) + Sn-Glycero-3-phosphoethanolamine + H+  (periplasm)
   Genes: tesA [SSON_0484]

234. Glycerophosphodiester phosphodiesterase (Glycerophosphoethanolamine) (GPDDA2pp), EC 3.1.4.46, 3.1.4.2
   Sn-Glycero-3-phosphoethanolamine + H2O -> Ethanolamine + Glycerol 3-phosphate + H+  (periplasm)
   Genes: glpQ [SSON_2300]

235. Phospholipase A2 (phosphatidylethanolamine, n-C14:0) (periplasm) (PLIPA2E140pp)
   H2O + Phosphatidylethanolamine (ditetradecanoyl, n-C14:0) -> 1-Acyl-sn-glycero-3-phosphoethanolamine (n-C14:0) + H+ + Tetradecanoate (n-C14:0)  (periplasm)
   Genes: pldA [SSON_3995]

236. Lysophospholipase L1 (2-acylglycerophosphoethanolamine, n-C14:0) (periplasm) (LPLIPAL1E140pp)
   1-Acyl-sn-glycero-3-phosphoethanolamine (n-C14:0) + H2O -> Sn-Glycero-3-phosphoethanolamine + H+ + Tetradecanoate (n-C14:0)  (periplasm)
   Genes: tesA [SSON_0484]

237. Phospholipase A2 (phosphatidylethanolamine, n-C14:1) (periplasm) (PLIPA2E141pp)
   H2O + Phosphatidylethanolamine (ditetradec-7-enoyl, n-C14:1) -> 1-Acyl-sn-glycero-3-phosphoethanolamine (n-C14:1) + H+ + Tetradecenoate (n-C14:1)  (periplasm)
   Genes: pldA [SSON_3995]

238. Lysophospholipase L1 (2-acylglycerophosphoethanolamine, n-C14:1) (periplasm) (LPLIPAL1E141pp)
   1-Acyl-sn-glycero-3-phosphoethanolamine (n-C14:1) + H2O -> Sn-Glycero-3-phosphoethanolamine + H+ + Tetradecenoate (n-C14:1)  (periplasm)
   Genes: tesA [SSON_0484]

239. Phospholipase A2 (phosphatidylethanolamine, n-C16:0) (periplasm) (PLIPA2E160pp)
   H2O + Phosphatidylethanolamine (dihexadecanoyl, n-C16:0) -> 1-Acyl-sn-glycero-3-phosphoethanolamine (n-C16:0) + H+ + Hexadecanoate (n-C16:0)  (periplasm)
   Genes: pldA [SSON_3995]

240. Lysophospholipase L1 (2-acylglycerophosphoethanolamine, n-C16:0) (periplasm) (LPLIPAL1E160pp)
   1-Acyl-sn-glycero-3-phosphoethanolamine (n-C16:0) + H2O -> Sn-Glycero-3-phosphoethanolamine + H+ + Hexadecanoate (n-C16:0)  (periplasm)
   Genes: tesA [SSON_0484]

241. Phospholipase A2 (phosphatidylethanolamine, n-C16:1) (periplasm) (PLIPA2E161pp)
   H2O + Phosphatidylethanolamine (dihexadec-9enoyl, n-C16:1) -> 1-Acyl-sn-glycero-3-phosphoethanolamine (n-C16:1) + H+ + Hexadecenoate (n-C16:1)  (periplasm)
   Genes: pldA [SSON_3995]

242. Lysophospholipase L1 (2-acylglycerophosphoethanolamine, n-C16:1) (periplasm) (LPLIPAL1E161pp)
   1-Acyl-sn-glycero-3-phosphoethanolamine (n-C16:1) + H2O -> Sn-Glycero-3-phosphoethanolamine + H+ + Hexadecenoate (n-C16:1)  (periplasm)
   Genes: tesA [SSON_0484]

243. Phospholipase A2 (phosphatidylethanolamine, n-C18:0) (periplasm) (PLIPA2E180pp)
   H2O + Phosphatidylethanolamine (dioctadecanoyl, n-C18:0) -> 1-Acyl-sn-glycero-3-phosphoethanolamine (n-C18:0) + H+ + Octadecanoate (n-C18:0)  (periplasm)
   Genes: pldA [SSON_3995]

244. Lysophospholipase L1 (2-acylglycerophosphoethanolamine, n-C18:0) (periplasm) (LPLIPAL1E180pp)
   1-Acyl-sn-glycero-3-phosphoethanolamine (n-C18:0) + H2O -> Sn-Glycero-3-phosphoethanolamine + H+ + Octadecanoate (n-C18:0)  (periplasm)
   Genes: tesA [SSON_0484]

245. Phospholipase A2 (phosphatidylethanolamine, n-C18:1) (periplasm) (PLIPA2E181pp)
   H2O + Phosphatidylethanolamine (dioctadec-11-enoyl, n-C18:1) -> 1-Acyl-sn-glycero-3-phosphoethanolamine (n-C18:1) + H+ + Octadecenoate (n-C18:1)  (periplasm)
   Genes: pldA [SSON_3995]

246. Lysophospholipase L1 (2-acylglycerophosphoethanolamine, n-C18:1) (periplasm) (LPLIPAL1E181pp)
   1-Acyl-sn-glycero-3-phosphoethanolamine (n-C18:1) + H2O -> Sn-Glycero-3-phosphoethanolamine + H+ + Octadecenoate (n-C18:1)  (periplasm)
   Genes: tesA [SSON_0484]